OR10G9 (olfactory receptor, family 10, subfamily G, member 9)
Signalling relations curated in SPIKE. Organism: Homo sapiens.

- Member of: Olfactory receptors-F10 (family)